AT4G22666, Bifunctional inhibitor/lipid-transfer protein/seed storage 2S albumin superfamily protein (Arabidopsis thaliana)
============================================================

Lipid-related gene in the LIPID MAPS Proteome Database (LMP009932). Gene ID 3770028. UniProt B3H5X1, Q1G3I0.

Domains: Bifunctional inhibitor/plant lipid transfer protein/seed storage helical domain